ZFPL1 (Homo sapiens): relations recorded in Comparative Toxicogenomics Database
Gene-to-gene relations here were derived automatically, often by joining two papers through a shared chemical. They need not mean that one gene acts on the other.

ZFPL1 has its state changed by AQP7 [PMID 11972053, 32406909]; AQP9 [PMID 11972053, 19341753, 32406909]; AS3MT [PMID 28537708, 32406909]; CTSL [PMID 23968587, 32406909]; GSTO1 [PMID 16930657, 32406909]; PNP [PMID 12928150, 19248796, 32406909]; SLCO1B1 [PMID 16479312, 32406909].
ZFPL1 is affected by 2,2',4,4'-Tetrabromodiphenyl ether [PMID 19095052]; CGP 52608 [PMID 28238834]; Resveratrol [PMID 23557933]; acrylamide [PMID 32763439]; arsenite(3-) [PMID 32406909]; atrazine [PMID 22378314, 25929836]; benzo[a]pyrene [PMID 33278487]; benzo[a]pyrene diol epoxide I [PMID 19150397]; cyclosporin A [PMID 20106945]; hydrogen peroxide [PMID 18951874]; ivermectin [PMID 32959892]; quercetin [PMID 21632981]; sunitinib [PMID 31533062]; thapsigargin [PMID 22378314]; theophylline [PMID 18951874].
ZFPL1 is in a complex with G3BP1; RORA.